Type: protein
Organism: Homo sapiens

Curated causal relations that act on it:
PRKCD (Protein kinase C delta type) down-regulates [this protein] by phosphorylation at Ser35 (FLKLKRQsTKYKADK).
  Evidence (PMID 18056643; Homo sapiens, T-lymphocyte): We show that lyp is phosphorylated exclusively at ser-35 by pkc both in vitro and in vivo. our data establish a mechanism by which pkc could attenuate the cellular function of lyp, thereby augmenting t cell activation.

Regulated entity: PTPN22
Identifier: Q9Y2R2
Protein name: Tyrosine-protein phosphatase non-receptor type 22